MNXR162225: Phospholipase D (14:0/20:4(5Z,8Z,11Z,14Z)) (phosphatidylethanolamine)

Reaction: 1-tetradecanoyl-2-5,8,11,14-eicosatetraenoyl-sn-glycerol-3-phosphate (MNXM1093521) + ethanolamine (MNXM218) = Phosphatidylethanolamine(14:0/20:4(5Z,8Z,11Z,14Z)) (MNXM1093842) + H2O (WATER)
Not balanced or not checked.

The same reaction in each source database:
- BiGG PLDPE_MYRS_ARA_c (Phospholipase D (14:0/20:4(5Z,8Z,11Z,14Z)) (phosphatidylethanolamine)): Ethanolamine + H+ + 1-tetradecanoyl-2-5,8,11,14-eicosatetraenoyl-sn-glycerol-3-phosphate = H2O H2O + Phosphatidylethanolamine(14:0/20:4(5Z,8Z,11Z,14Z))
